7-(5-Carboxyl-5-oxopentanyl)aminocephalosporinate (cpd02869) in ModelSEED biochemistry

formula C16H16N2O9S, charge -2, mass 412.0; SMILES CC(=O)OCC1=C(C(=O)[O-])N2C(=O)[C@@H](NC(=O)CCCC(=O)C(=O)[O-])[C@H]2SC1; InChIKey UKRMDFPJXIVYCZ-BXUZGUMPSA-L

Synonyms: (6R,7R)-3-(acetoxymethyl)-7-[(5-carboxylato-5-oxopentanoyl)amino]-8-oxo-5-thia-1-azabicyclo[4.2.0]oct-2-ene-2-carboxylate; (7R)-7-(5-Carboxy-5-oxopentanoyl)aminocephalosporinate; (7R)-7-(5-carboxy-5-oxopentanamido)cephalosporanate; (7R)-7-(5-carboxy-5-oxopentanamido)deacetylcephalosporanate; (7R)-7-(5-carboxy-5-oxopentanoyl)aminocephalosporinate; (7R)-7-(5-carboxylato-5-oxopentanamido)cephalosporanate dianion; 7-(5-carboxyl-5-oxopentanyl)-aminocephalosporinate

KEGG C04712; MetaCyc 7-5-CARBOXYL-5-OXOPENTANYL-AMINOCEPHAL; ChEBI 57536

Formed in:
- 2-Oxoglutarate + Cephalosporin C <=> D-Glutamate + 7-(5-Carboxyl-5-oxopentanyl)aminocephalosporinate (rxn02197, EC 2.6.1.74)
- H2O + O2 + Cephalosporin C => NH3 + H2O2 + 7-(5-Carboxyl-5-oxopentanyl)aminocephalosporinate (rxn05110, EC 1.4.3.3)
Consumed in:
- H2O2 + 7-(5-Carboxyl-5-oxopentanyl)aminocephalosporinate => H2O + CO2 + 7-Glutarylaminocephalosporanate (rxn05111)